mitoquinol
Rattus norvegicus, Comparative Toxicogenomics Database, MeSH C429015

Interactions in context:
- [diphenyleneiodonium co-treated with mitoquinol co-treated with mitoquinone] inhibits the reaction [Doxorubicin results in increased activity of CASP3 protein] (PMID 15799720)
- [mitoquinol co-treated with mitoquinone] inhibits the reaction [Hydrogen Peroxide results in increased activity of CASP3 protein] (PMID 15799720)
- [diphenyleneiodonium co-treated with mitoquinol co-treated with mitoquinone] inhibits the reaction [Doxorubicin results in increased activity of CASP8 protein] (PMID 15799720)
- [mitoquinol co-treated with mitoquinone] inhibits the reaction [Hydrogen Peroxide results in increased activity of CASP8 protein] (PMID 15799720)
- [diphenyleneiodonium co-treated with mitoquinol co-treated with mitoquinone] inhibits the reaction [Doxorubicin results in increased expression of FASL protein] (PMID 15799720)
- [mitoquinol co-treated with mitoquinone] inhibits the reaction [Hydrogen Peroxide results in increased expression of FASL protein] (PMID 15799720)
- [diphenyleneiodonium co-treated with mitoquinol co-treated with mitoquinone] inhibits the reaction [Doxorubicin affects the localization of NFATC3 protein] (PMID 15799720)
- [mitoquinol co-treated with mitoquinone] inhibits the reaction [Hydrogen Peroxide affects the localization of NFATC3 protein] (PMID 15799720)
